Tyrosine catabolism

Organism: Homo sapiens
Source: Reactome R-HSA-8963684; GO: L-tyrosine catabolic process (GO:0006572)

Cytosolic tyrosine is transaminated to form 3-(4-hydroxyphenyl)pyruvate which in four further reactions is converted to fumarate and acetoacetate. Tyrosine is thus both a glucogenic (fumarate) and a ketogenic (acetoacetate) amino acid. Defects in any of the steps lead to metabolic diseases with accumulation of tyrosine (tyrosinemia) (Mitchell et al. 2001; Held, 2006).
Evidence (PubMed): 16773741

Part of: Phenylalanine and tyrosine metabolism

Steps, following the curated links (steps without a link are placed after those that make their inputs):

1. TAT aminates HPP
L-Glu + HPP => 2OG + L-Tyr
Takes place in: cytosol
Enzyme or catalyst: TAT dimer, L-tyrosine:2-oxoglutarate transaminase activity (EC 2.6.1.5)
Cytosolic tyrosine aminotransferase (TAT) catalyzes the reversible reaction of 3-(4-hydroxyphenyl)pyruvate (HPP, 4-HPPA) and glutamate to form tyrosine and alpha-keto (2-oxo) glutarate (HPP, 4-HPPA) and glutamate (Sivaraman & Kirsch, 2006). The enzymatic activity of mouse and rat homologs was also studied (Mitchell et al., 2001; Mehere et al., 2010). Unpublished crystallographic studies (PDB 3DYD) have shown TAT to be a homodimer with a pyridoxal phosphate moiety attached to lysine-280 in each monomer. Mutations in TAT can lead to tyrosinemia type 2 (TYRSN2, MIM:276600; reviewed in Scott, 2006).
Where:
  L-Glu = L-glutamate(1-)
  HPP = 3-(4-hydroxyphenyl)pyruvate
  2OG = 2-oxoglutarate(2-)
  L-Tyr = L-tyrosine zwitterion
  TAT dimer = complex of 2 PXLP-K280-TAT
  PXLP-K280-TAT: with N6-pyridoxal phosphate-L-lysine at 280
Evidence (PubMed): 21153519, 16602095, 16640556

2. TAT deaminates tyrosine
2OG + L-Tyr => L-Glu + HPP
Takes place in: cytosol
Enzyme or catalyst: TAT dimer, L-tyrosine:2-oxoglutarate transaminase activity (EC 2.6.1.5)
Cytosolic tyrosine aminotransferase (TAT) catalyzes the reversible reaction of tyrosine and alpha-keto (2-oxo) glutarate to form 3-(4-hydroxyphenyl)pyruvate (HPP, 4-HPPA) and glutamate (Sivaraman & Kirsch, 2006). The enzymatic activity of mouse and rat homologs was also studied (Mitchell et al., 2001; Mehere et al., 2010). Unpublished crystallographic studies (PDB 3DYD) have shown TAT to be a homodimer with a pyridoxal phosphate moiety attached to lysine-280 in each monomer. Mutations in TAT can lead to tyrosinemia type 2 (TYRSN2, MIM:276600; reviewed in Scott, 2006).
Evidence (PubMed): 21153519, 16602095, 16640556
Follows, from another pathway: PAH:Fe2+ tetramer hydroxylates L-Phe to L-Tyr (in Phenylalanine metabolism)
Followed by: step 3, step 7
Leads on, in another pathway, to: HPDL dioxygenates HPPA (in Ubiquinol biosynthesis)

3. HPD dioxygenates HPP
O2 + HPP => HGTA + CO2
Takes place in: cytosol
Enzyme or catalyst: HPD:AscH-:Fe2+ dimer, 4-hydroxyphenylpyruvate dioxygenase activity (EC 1.13.11.27)
Negative regulators: nitisinone:HPD dimer
Cytosolic 4-hydroxyphenylpyruvate dioxygenase (HPD, HPPD) catalyzes the reaction of 3-(4-Hydroxyphenyl)pyruvate (HPP, 4-HPPA) with molecular oxygen to form homogentisate and CO2 (Ruetschi et al. 2000, Lindblad et al. 1970). Unpublished crystallographic data indicate that the enzyme is a homodimer (PDB 3ISQ) utilizing Fe2+ and ascorbate (AscH-). Other structures have Co2+ as a cofactor (5EC3, 8IM2; Dong et al., 2023). However, most studies of the catalytic activity assume Fe2+ is the cofactor (e.g., Liu et al., 2020; Huang et al., 2021). Inhibitors of HPD prevent the toxic effects of accumulated metabolites in tyrosinemia type I. Nitisinone was approved in 2002 by the FDA for this purpose (Lock et al., 1998; McKiernan, 2006). Mutations in HPD can lead to tyrosinemia type III (TYRSN3, MIM:276710; reviewed in Scott, 2006).
Where:
  HGTA = homogentisate
  HPD:AscH-:Fe2+ dimer = complex of 2 HPD:AscH-:Fe2+
  HPD:AscH-:Fe2+ = complex of AscH-, HPD, Fe2+
  AscH- = L-ascorbate
  nitisinone:HPD dimer = complex of nitisinone, HPD:AscH-:Fe2+ dimer
  nitisinone = nitisinone [Guide to Pharmacology:6834]
Evidence (PubMed): 34047349, 16602095, 5487549, 37794595, 32750420, 10942115, 16706549, 9728330
Followed by: step 4

4. HGD dioxygenates homogentisate
HGTA + O2 => 4MAA + H+
Takes place in: cytosol
Enzyme or catalyst: HGD hexamer, homogentisate 1,2-dioxygenase activity (EC 1.13.11.5)
Cytosolic homogentisate 1,2-dioxygenase (HGD) catalyzes the reaction of homogentisate and molecular oxygen to form 4-maleylacetoacetate. HGD is a homohexamer, with each monomer binding one Fe(2+) ion as a catalytic cofactor (Titus et al., 2000; Veldhuizen et al., 2005). HGD activity is defective in alkaptonuria patients who excrete excess homogentisate and its oxidized form alkapton in the urine, with further metabolic complications (MIM:203500; Fernandez-Canon et al. 1996; reviewed in Zatkova et al., 2020).
Where:
  4MAA = 4-maleylacetoacetate
  HGD hexamer = complex of 6 HGD, 6 Fe2+
Evidence (PubMed): 8782815, 32158253, 10876237, 15479158
Followed by: step 5

5. GSTZ1 isomerizes 4-MAA
4MAA => 4FAA
Takes place in: cytosol
Enzyme or catalyst: maleylacetoacetic acid isomerase dimer, maleylacetoacetate isomerase activity (EC 5.2.1.2)
Cytosolic maleylacetoacetic acid isomerase (MAAI, GSTZ1) catalyzes the conversion of 4-maleylacetoacetate to 4-fumarylacetoacetate. The enzyme is a homodimer, requiring one glutathione (GSH) molecule per monomer as cofactor (Polekhina et al. 2001; Board et al., 2003; Boone et al., 2014).
Where:
  4FAA = 4-fumarylacetoacetate(2-)
  maleylacetoacetic acid isomerase dimer = complex of 2 GSTZ1, 2 GSH
  GSH = glutathionate(1-)
Evidence (PubMed): 11327815, 12852784, 24637752
Followed by: step 6

6. FAH cleaves 4FAA
4FAA + H2O => ACA + FUMA + H+
Takes place in: cytosol
Enzyme or catalyst: FAH dimer, fumarylacetoacetase activity (EC 3.7.1.2)
This is the final step of tyrosine degradation. Fumarylacetoacetase catalyzes the hydrolysis of 4-fumarylacetoacetate (4FAA) to form fumarate and acetoacetate. The enzyme is a homodimer, with each monomer binding one Ca(2+) and one Mg(2+) ion as catalytic cofactors, as shown in a mouse structure (Hsiang et al., 1972; Labelle et al. 1993; Bateman et al., 2001). FAH deficiency leads to tyrosinemia type I (TYRSN1, MIM:276700) characterized by 4FAA accumulation with severe metabolic effects (reviewed in Pitkänen et al., 2000; Scott, 2006).
Where:
  ACA = acetoacetate
  FUMA = fumarate(2-)
  FAH dimer = complex of 2 Ca2+, 2 FAH, 2 Mg2+
Evidence (PubMed): 11127930, 5027618, 16602095, 8364576

7. Unknown enzyme hydrogenates HPP
NADH + HPP + H+ => p-hydroxyphenyllactate + NAD
Takes place in: cytosol
Enzyme or catalyst: Unknown enzyme, L-2-hydroxycarboxylate dehydrogenase (NAD+) activity (EC 1.1.1.337)
An unknown NAD+-dependent dehydrogenase catalyzes the hydrogenation of p-hydroxyphenylpyruvate (HPP) to p-hydroxyphenyllactate (HPL). Normally, production of HPL is a minor side reaction of tyrosine catabolism (Bush et al., 2020), but is enhanced in type 3 tyrosinemia caused by 4-hydroxyphenylpyruvate dioxygenase (HPD) deficiency (reviewed in Russo et al., 2001). Candidates for the catalyzing enzyme(s) are malate or lactate dehydrogenases (Friedrich et al., 1987).
Where:
  p-hydroxyphenyllactate = (R)-3-(4-hydroxyphenyl)lactate
Evidence (PubMed): 32271169, 11370259, 2449162

Participating genes (5): FAH, GSTZ1, HGD, HPD, TAT